Regulon: sigH regulon
Organism: Corynebacterium glutamicum ATCC 13032
Source: CoryneRegNet 7
Regulator gene: cg0876

Targets (142):
Operon starting at cg0497
  - hemA (cg0497): experimental, PMID 19270092, 25404703
  - hemC (cg0498): predicted
Operon starting at cg1362
  - atpF (cg1364): experimental + predicted, PMID 16385111, 23298179
  - atpA (cg1366): experimental + predicted, PMID 16385111, 23298179
  - atpD (cg1368): experimental + predicted, PMID 16385111, 23298179
  - atpG (cg1367): experimental + predicted, PMID 16385111, 23298179
  - atpC (cg1369): experimental + predicted, PMID 16385111, 23298179
  - atpB (cg1362): experimental + predicted, PMID 16385111, 23298179, 25404703
  - atpE (cg1363): experimental + predicted, PMID 16385111, 23298179
  - atpH (cg1365): experimental + predicted, PMID 16385111, 23298179
Operon starting at cg0617
  - fdhD (cg0616): predicted
  - cg0617: experimental, PMID 19270092, 25404703
  - dkg (cg0612): predicted
  - cg0614: predicted
Operon starting at cg1095
  - cg1096: experimental, PMID 25404703
- fadD4 (cg1353): experimental, PMID 25404703
Operon starting at cg0182
  - cg0184: predicted, PMID 22943411, 25514023
- sigB (cg2102): experimental + predicted, PMID 12423756, 19270092, 25404703
Operon starting at cg0699
  - guaB2 (cg0699): experimental, PMID 22943411, 25404703
Operon starting at cg0876
  - cg0877: experimental + predicted, PMID 15883048, 22943411, 25404703
  - sigH (cg0876): experimental, PMID 15883048
- cg1272: predicted, PMID 19202085
Operon starting at cg2645
  - clpP1 (cg2645): experimental, PMID 15049827, 19270092
  - clpP2 (cg2644): experimental, PMID 15049827
Operon starting at cg1288
  - cg1288: experimental, PMID 25404703
  - cg1289: predicted
Operon starting at cg1354
  - cg1356: predicted
  - rho (cg1354): experimental, PMID 25404703
  - cg1358: predicted
  - cg1359: predicted
  - cg1360: predicted
  - prfA (cg1355): predicted
Operon starting at cg1397
  - cg1398: predicted
  - cg1397: experimental, PMID 19270092, 25404703
Operon starting at cg1689
  - cg1689: experimental, PMID 22943411, 25404703
  - cg1686: predicted
  - cg1687: predicted
  - cg1688: experimental, PMID 19270092
Operon starting at cg3100
  - hspR (cg3097): predicted, PMID 15231814
  - dnaJ (cg3098): predicted, PMID 15231814
  - grpE (cg3099): predicted, PMID 15231814
  - dnaK (cg3100): experimental + predicted, PMID 15231814, 19270092, 25404703, 27270733
Operon starting at cg1726
  - mcmA (cg1726): experimental, PMID 25404703
Operon starting at cg1765
  - nifS2 (cg1761): predicted
  - sufC (cg1762): predicted
  - sufB (cg1764): predicted
  - cg1759: predicted
  - sufD (cg1763): predicted
  - cg1765: experimental, PMID 19270092, 25404703
  - cg1760: predicted
- cg2106: experimental, PMID 19270092, 25404703
Operon starting at cg2179
  - cg2177: experimental, PMID 25404703
Operon starting at cg2332
  - cg2332: experimental, PMID 25404703
  - cg2331: predicted
  - cg2330: predicted
- cg2397: experimental, PMID 25404703
Operon starting at cg2409
  - ctaC (cg2409): experimental, PMID 25404703
  - cg2408: predicted
Operon starting at cg2422
  - lipA (cg2423): experimental, PMID 22943411, 25404703
- sigM (cg3420): experimental, PMID 17483229
Operon starting at cg2434
  - cg2434: predicted, PMID 22943411
- cg2487: experimental, PMID 25404703
- dnaG (cg2489): experimental, PMID 25404703
- cg2538: experimental, PMID 19270092, 25404703
- cg2661: experimental, PMID 19270092, 25404703
- cg3078: experimental, PMID 19270092
- clpB (cg3079): experimental, PMID 19270092, 25404703
- cg3143: experimental, PMID 25404703
- msrA (cg3236): experimental, PMID 19270092, 25681179, 25404703
- trxB1 (cg3299): experimental, PMID 25404703
- cg3344: experimental, PMID 19270092, 22943411, 25404703
- trpP (cg3357): experimental, PMID 25404703
- cg3378: experimental, PMID 25404703
- cg2247: experimental, PMID 25404703
- cg2263: experimental, PMID 25404703
Operon starting at cg2267
  - cg2267: experimental, PMID 25404703
Operon starting at cg2305
  - cg2301: experimental, PMID 25404703
- cg2329: experimental, PMID 25404703
- cg2380: experimental, PMID 25404703
- cg2411: experimental, PMID 19270092, 25404703
Operon starting at cg2517
  - cg2514: predicted
  - dnaJ2 (cg2515): experimental, PMID 19270092, 22943411, 27270733
Operon starting at cg2620
  - clpX (cg2620): experimental, PMID 25404703
  - cg2619: predicted
- lppS (cg2720): experimental, PMID 25404703
Operon starting at cg2762
  - murI (cg2762): experimental, PMID 19270092, 25404703
- cg2810: experimental, PMID 19270092, 25404703
- cg2835: experimental, PMID 22943411, 25404703
- cg2838: experimental, PMID 19270092, 25404703
- gpx (cg2867): experimental, PMID 25891483, 27053080
Operon starting at cg2911
  - cg2912: experimental, PMID 25404703
- cg2949: experimental, PMID 25404703
- clpC (cg2963): experimental, PMID 15049827, 19270092
Operon starting at cg2987
  - ftsH (cg2984): experimental, PMID 25404703
- adhA (cg3107): experimental, PMID 25404703
- trxB (cg3422): experimental, PMID 19270092, 25404703
Operon starting at cg3423
  - trxC (cg3423): experimental, PMID 19270092
- cg3429: experimental, PMID 25404703
- cg0404: predicted, PMID 19016879
Operon starting at cg1218
  - cg1214: predicted, PMID 19016879
  - nadC (cg1215): predicted, PMID 19016879
  - cg1218: predicted, PMID 19016879
  - nadA (cg1216): predicted, PMID 19016879
- cg2342: predicted, PMID 19016879
- cg2152: experimental, PMID 15049827, 19270092, 25404703, 27270733
- whiB1 (cg0878): experimental, PMID 16212936
- ilvD (cg1432): experimental, PMID 25404703
Operon starting at cg1435
  - ilvB (cg1435): experimental, PMID 25404703
  - ilvN (cg1436): predicted
  - ilvC (cg1437): predicted
- cg1555: experimental, PMID 22943411, 25404703
- uvrA (cg1560): experimental, PMID 22943411, 25404703
- cysS2 (cg1709): experimental, PMID 22943411, 25404703
Operon starting at cg1731
  - cg1730: experimental, PMID 25404703
Operon starting at cg1774
  - tal (cg1776): experimental, PMID 25404703
  - zwf (cg1778): predicted, PMID 22943411
Operon starting at cg1804
  - ribC (cg1799): experimental, PMID 25404703
- sigA (cg2092): experimental, PMID 25404703
Operon starting at cg1568
  - ugpE (cg1569): experimental, PMID 25404703
Operon starting at cg1640
  - cg1640: experimental, PMID 25404703
- cg1671: experimental, PMID 25404703
- cg1708: predicted
Operon starting at cg0926
  - cg0928: experimental, PMID 25404703
Operon starting at cg1127
  - cg1127: experimental, PMID 22943411, 25514023, 25404703
Operon starting at cg1179
  - cg1181: predicted
  - cg1182: predicted
  - cg1179: experimental, PMID 25404703
- cg1245: experimental, PMID 25404703
- sigE (cg1271): predicted, PMID 19202085
- ribD (cg2076): experimental, PMID 25404703
Operon starting at cg1337
  - thrB (cg1338): experimental, PMID 25404703
Operon starting at cg2077
  - cg2078: experimental, PMID 19270092, 25404703
- cg2126: experimental, PMID 25404703
- gor (cg2194): experimental, PMID 19270092, 25404703
Operon starting at cg2208
  - ispG (cg2206): experimental, PMID 22943411, 25404703
- cg2214: experimental, PMID 19270092, 25404703
- cg0018: experimental, PMID 25404703
- cg0378: predicted, PMID 22943411
- secE (cg0561): experimental, PMID 25404703
- cg1282: experimental, PMID 25404703
- cg1375: experimental, PMID 19270092, 25404703
- cg3405: experimental + predicted, PMID 19270092, 25404703, 19016879
